Organism: Buchnera aphidicola subsp. Acyrthosiphon pisum (strain 5A)

Sub-pathway: protein N(6)-(lipoyl)lysine from octanoyl-[acyl-carrier-protein]
Step 2 of 2: Lipoyl synthase, gene lipA (BUAP5A_264), UniProt B8D962, EC 2.8.1.8
  [[Fe-S] cluster scaffold protein carrying a second [4Fe-4S](2+) cluster] + N(6)-octanoyl-L-lysyl-[protein] + 2 oxidized [2Fe-2S]-[ferredoxin] + 2 S-adenosyl-L-methionine + 4 H(+) = [[Fe-S] cluster scaffold protein] + N(6)-[(R)-dihydrolipoyl]-L-lysyl-[protein] + 4 Fe(3+) + 2 hydrogen sulfide + 2 5'-deoxyadenosine + 2 L-methionine + 2 reduced [2Fe-2S]-[ferredoxin] [RHEA:16585]
  Cofactors: [4Fe-4S] cluster
  Location: Cytoplasm
  Evidence for the pathway: by sequence model

Pathway: protein lipoylation via endogenous pathway (protein modification) in Buchnera aphidicola subsp. Acyrthosiphon pisum (strain 5A).
